An enzyme

Reaction
* cyclohexanone + NADPH + H+ + O2 = hexano-6-lactone + NADP+ + H2O

Reactions in KEGG
* NADPH + 2-Hydroxycyclohexan-1-one + H+ + Oxygen <=> NADP+ + 1-Oxa-2-oxo-3-hydroxycycloheptane + H2O (R06622)
* Cyclohexanone + Oxygen + NADPH + H+ <=> epsilon-Caprolactone + NADP+ + H2O (R02231)

Substrates
* cyclohexanone; NADPH; H+; O2

Products
* hexano-6-lactone; NADP+; H2O

Pathways
* Caprolactam degradation (map00930)
* Microbial metabolism in diverse environments (map01120)

This enzyme is cyclohexanone monooxygenase.
EC 1.14.13.22
Class: Oxidoreductases > Acting on paired donors, with incorporation or reduction of molecular oxygen > With NADH or NADPH as one donor, and incorporation of one atom of oxygen into the other donor
Systematic name: cyclohexanone,NADPH:oxygen oxidoreductase (lactone-forming)
Also called: cyclohexanone 1,2-monooxygenase; cyclohexanone oxygenase; cyclohexanone:NADPH:oxygen oxidoreductase (6-hydroxylating, 1,2-lactonizing)

Comment
* A flavoprotein (FAD). In the catalytic mechanism of this enzyme, the nucleophilic species that attacks the carbonyl group is a peroxyflavin intermediate that is generated by reaction of the enzyme-bound flavin cofactor with NAD(P)H and oxygen [2]. This enzyme is able to catalyse a wide range of oxidative reactions, including enantioselective Baeyer-Villiger reactions [3], sulfoxidations [4], amine oxidations [5] and epoxidations [6].

Orthologs
* cyclohexanone monooxygenase (chnB, K03379)

History
* EC 1.14.13.22 created 1984, modified 2004

References
* Donoghue NA et al. The purification and properties of cyclohexanone oxygenase from Nocardia globerula CL1 and Acinetobacter NCIB 9871. Eur J Biochem 63:175-92 (1976) PMID:1261545
* Sheng D et al. Mechanistic studies of cyclohexanone monooxygenase: chemical properties of intermediates involved in catalysis. Biochemistry 40:11156-67 (2001) PMID:11551214
* Stewart JD. Cyclohexanone monooxygenase: a useful reagent for asymmetric Baeyer-Villiger reactions. Curr Org Chem 2:195-216 (1998)
* Chen G et al. Asymmetric oxidations at sulfur catalyzed by engineered strains that overexpress cyclohexanone monooxygenase. New J Chem 23:827-832 (1999)
* Ottolina G et al. First asymmetric oxidation of tertiary amines by cyclohexanone monooxygenase. Tetrahedron Lett 40:8483-8486 (1999)
* Colonna S et al. First asymmetric epoxidation catalysed by cyclohexanone monooxygenase. Tetrahedron Lett 43:1797-1799 (2002)
